MNXR167194: reaction in the MetaNetX namespace

Reaction: N-(octacosanoyl)-sphinganine + H(+) + CoA = octacosanoyl-CoA + sphinganine
Mass and charge balanced.
Compounds:
- N-(octacosanoyl)-sphinganine (MNXM128381; chebi:72019), C46H93NO3, charge 0, SMILES CCCCCCCCCCCCCCCCCCCCCCCCCCCC(=O)N[C@@H](CO)[C@H](O)CCCCCCCCCCCCCCC
- H(+) (MNXM1; mnx:PROTON), H, charge 1, SMILES [H+]
- CoA (MNXM727276; chebi:57287), C21H32N7O16P3S, charge -4, SMILES CC(C)(COP(=O)([O-])OP(=O)([O-])OC[C@H]1O[C@@H](N2C=NC3=C2N=CN=C3N)[C@H](O)[C@@H]1OP(=O)([O-])[O-])[C@@H](O)C(=O)NCCC(=O)NCCS
- octacosanoyl-CoA (MNXM145792; chebi:74141), C49H86N7O17P3S, charge -4, SMILES CCCCCCCCCCCCCCCCCCCCCCCCCCCC(=O)SCCNC(=O)CCNC(=O)[C@H](O)C(C)(C)COP(=O)([O-])OP(=O)([O-])OC[C@H]1O[C@@H](N2C=NC3=C2N=CN=C3N)[C@H](O)[C@@H]1OP(=O)([O-])[O-]
- sphinganine (MNXM733692; chebi:57817), C18H40NO2, charge 1, SMILES CCCCCCCCCCCCCCC[C@@H](O)[C@@H]([NH3+])CO

The same reaction in each source database:
- Rhea 36675: octacosanoyl-CoA + sphinganine = N-(octacosanoyl)-sphinganine + CoA + H(+)
